Pathway: protoheme biosynthesis
Organism: Erwinia tasmaniensis (strain DSM 17950 / CFBP 7177 / CIP 109463 / NCPPB 4357 / Et1/99)

Class: Porphyrin-containing compound metabolism

Sub-pathway: protoheme from protoporphyrin-IX
Step 1 of 1: Ferrochelatase, gene hemH (ETA_24640), UniProt B2VHX1, EC 4.98.1.1
  heme b + 2 H(+) = protoporphyrin IX + Fe(2+) [RHEA:22584]
  Location: Cytoplasm
  Function: Catalyzes the ferrous insertion into protoporphyrin IX.
  Evidence for the pathway: by sequence model
